Organism: Zea mays (Maize)

Member: Triosephosphate isomerase, cytosolic, UniProt P12863, EC 5.3.1.1
  D-glyceraldehyde 3-phosphate = dihydroxyacetone phosphate [RHEA:18585]
  Location: Cytoplasm
Member: Phosphoenolpyruvate carboxykinase (ATP), UniProt Q9SLZ0, EC 4.1.1.49
  oxaloacetate + ATP = phosphoenolpyruvate + ADP + CO2 [RHEA:18617]
  Location: Cytoplasm

Pathway: gluconeogenesis (carbohydrate biosynthesis) in Zea mays (Maize).
